EC 1.14.20.5: flavone synthase I

Reaction catalysed:
- a flavanone + 2-oxoglutarate + O2 = a flavone + succinate + CO2 + H2O
Other names: FNS I
Comments:
- The enzyme, which has been found in rice and in members of the Apiaceae (a plant family), is a member of the 2-oxoglutarate-dependent dioxygenases, and requires ascorbate and Fe(2+) for full activity.
- Formerly EC 1.14.11.22.
Class: Oxidoreductases (EC 1.-.-.-) > Acting on paired donors, with incorporation or reduction of molecular oxygen. The oxygen incorporated need not be derived from O2 (EC 1.14.-.-) > With 2-oxoglutarate as one donor, and the other dehydrogenated (EC 1.14.20.-)
Rhea reactions: a flavanone + 2-oxoglutarate + O2 = a flavone + succinate + CO2 + H2O (RHEA:10448); (2S)-naringenin + 2-oxoglutarate + O2 = apigenin + succinate + CO2 + H2O + H(+) (RHEA:32755)
Cofactors recorded on its proteins: Fe cation (1), L-ascorbate (1)
Pathways recorded on its proteins:
- Secondary metabolite biosynthesis; flavonoid biosynthesis (1)

Swiss-Prot proteins (1 in 1 organisms):
- Petroselinum crispum (Parsley) (Petroselinum hortense): FNSI (Q7XZQ8)
